PTN: pathway-derived functional interactions
Reactome functional interaction network. Organism: Homo sapiens.

- PTN acts on [activation] CTTN, SDC3, SRC.
- PTN inhibits (-) [inhibition, same complex, shared input] ALK.
- PTN is acted on by [catalysis, same complex, shared input] PTPRZ1.
- PTN is acted on by [expression control] SP1.
- PTN is functionally linked, without direction, to [shared input] MDK.